A KEGG ortholog group

This ortholog is extracellular iron oxide respiratory system outer membrane component MtrB/E.
KEGG ortholog K28381
Symbol: mtrB_E, mtoB
